5'-AMP-activated protein kinase complex (AMPK)
Mammalia, CORUM

Functions: isoprenoid metabolic process; fatty acid biosynthetic process; isoprenoid biosynthetic process; fatty acid catabolic process; lipid catabolic process; isoprenoid catabolic process; lipid metabolic process; fatty acid metabolic process; lipid biosynthetic process
Cell line: HEK 293T cells
Purification: anti tag coimmunoprecipitation
Reference: PMID 17012231

Subunits (3):
- Prkaa2: 5'-AMP-activated protein kinase catalytic subunit alpha-2 
- Prkab2: 5'-AMP-activated protein kinase subunit beta-2
- Prkag1: 5'-AMP-activated protein kinase subunit gamma-1
